KCNQ2-Related Neonatal Epilepsy Treated With Vitamin B6: A Report of Two Cases and Literature Review
KCNQ2-Related Neonatal Epilepsy Treated With Vitamin B6: A Report of Two Cases and Literature Review. Greta Amore, et al. Front Neurol. 2022;13:826225. PMC8992372, F2

Schematic representation of the mechanisms proposed to explain seizure responsiveness to vitamin B6 and the potential link with KCNQ2. Several etiopathogenic mechanisms have been proposed to explain the responsiveness of certain neonatal seizures to vitamin B6 (VitB6), and particularly to its active form, pyridoxal 5′ phosphate (PLP). PLP acts as a cofactor of several enzymes, such as Glutamic acid decarboxylase (GAD), regulating the synthesis of gamma-amino butyric acid (GABA) from Glutamate (GLUT). A reduction of PLP may determine an imbalance between these two (in favor of GLUT), hence decreasing the seizure threshold. PLP is also involved in the synthesis of serine (SER) and glycine (GLY), modulating the serine hydroxymethyltransferase (SHMT) activity; thus, a reduction of PLP may determine lower levels of these two amino-acids, whose reduction has been related to epileptic phenotypes. SHMT is involved in the metabolic pathway, eventually leading to the formation of the main circulating form of folates, the 5-methyltetrahydrofolate (5-mTHF), a reduction of which has been reported in some patients suffering from pyridoxine-dependent epilepsies (PDE). Furthermore, the reduction of 5-mTHF may fall into another proposed mechanism underlying epilepsy, namely oxidative stress, with excessive production of reactive oxygen species (ROS). This may be a consequence of low levels of VitB6 (anti-oxidative agent) and, at the same time, a cause of folates depletion. Additionally, ROS contribute to the peroxidation of several molecules, also affecting ion channels, hence potentially KCNQ2. PLP also acts as an antagonist of specific ion channels, as P2X7R, with a possible anticonvulsant effect, which could not occur when PLP levels are low. A similar antagonist action on KCNQ2, with possible analogous effects, has been proposed. Finally, some drugs, especially antiepileptic ones (AEDs), may be responsible for the depletion of VitB6 and, indirectly, hyperhomocysteinemia, which is known to lower the seizure threshold. Overall, these mechanisms may explain the responsiveness of some neonatal seizures to VitB6 treatment and help shed light on the potential link with KCNQ2-related epilepsies.

Automatic matches of the figure's words to Homo sapiens gene names (unchecked): PLP1, PTHLH, PRDX5, PDXP, GAD1, GAD2, SHMT1, SHMT2, SLC2A1, KCNQ2
